3-oxo-24-(isopropanoyl)-cholest-4,24-dien-26-oyl-CoA (cpd24050) in ModelSEED biochemistry

formula C51H73N7O20P3S, charge -5, mass 1235.0; SMILES C/C(C(=O)SCCNC(=O)CCNC(=O)[C@H](O)C(C)(C)COP(=O)([O-])OP(=O)([O-])OC[C@H]1O[C@@H](n2cnc3c(N)ncnc32)[C@H](O)[C@@H]1OP(=O)([O-])[O-])=C(\CC[C@@H](C)[C@H]1CC[C@H]2[C@@H]3CCC4=CC(=O)CC[C@]4(C)[C@H]3CC[C@]12C)C(C)C(=O)[O-]; InChIKey FRZCQWAOKDDBQN-PPHSXUQISA-I

MetaCyc CPD-13799

Formed in:
- ATP + H2CO3 + 3-oxo-24-ethyl-cholest-4,24-dien-26-oyl-CoA <=> ADP + Phosphate + H+ + 3-oxo-24-(isopropanoyl)-cholest-4,24-dien-26-oyl-CoA (rxn23178, EC 6.4.1.-)
Consumed in:
- H2O + 3-oxo-24-(isopropanoyl)-cholest-4,24-dien-26-oyl-CoA <=> Propionyl-CoA + 3,24-dioxo-cholest-4-en-26-oate (rxn23177, EC 3.1.2.-)